Diagram of glial–neuronal metabolism of [1-13C]glucose and [1,2-13C]acetate
Reduced astrocytic contribution to the turnover of glutamate, glutamine, and GABA characterizes the latent phase in the kainate model of temporal lobe epilepsy. Silje Alvestad, et al. J Cereb Blood Flow Metab. 2011 Aug;31(8):1675-1686. PMC3170943, F1

Diagram of glial–neuronal metabolism of [1-13C]glucose and [1,2-13C]acetate. The [1-13C]glucose is converted through glycolysis into one molecule of [3-13C]pyruvate, as well as one molecule of unlabeled pyruvate (not shown), in astrocytes and neurons. The [3-13C]pyruvate is then converted to either [3-13C]lactate in the cytosol, [3-13C]alanine in cytosol and mitochondria, oxaloacetate by pyruvate carboxylase in astrocyte mitochondria (for simplicity this pathway is not included), or [2-13C]acetyl CoA in neuronal and astrocytic mitochondria. The [2-13C]acetyl CoA condenses with oxaloacetate and enters the tricarboxylic acid cycle (TCA) cycle. The 13C label is then incorporated into TCA cycle intermediates, and can exit the cycle at the [4-13C]α-ketoglutarate step to form [4-13C]glutamate. In GABAergic neurons, [4-13C]glutamate is transformed into [2-13C]γ-aminobutyric acid (GABA) by glutamate decarboxylase (GAD). On release into the synaptic cleft, [4-13C]glutamate is taken up into astrocytes at which it can be converted to [4-13C]glutamine directly by the enzyme glutamine synthetase (GS), or enter the TCA cycle before conversion to [3 or 2-13C]glutamine. Ratios for the direct and indirect conversion can be calculated (see Materials and methods) and is shown in the figure as [glu–gln]direct and [glu–gln]indirect, respectively. Glutamine is transported back to the neurons where it is converted to glutamate by phosphate-activated glutaminase (PAG). The [1,2-13C]acetate is taken up into astrocytes and converted to [1,2-13C]acetyl CoA, which can enter the TCA cycle and result in the formation of [4,5-13C]glutamate that is rapidly converted to [4,5-13C]glutamine by the astrocytic GS. The ratio calculated for direct conversion of acetate-derived glutamine to glutamate is illustrated by [gln–glu]direct. Glutamine can be transported to neurons and regenerate [4,5-13C]glutamate via PAG, and subsequently give rise to [1,2-13C]GABA via GAD in GABAergic neurons. The ratio for this conversion is illustrated by [gln–GABA]direct in the figure. *Metabolism of [1-13C]glucose in astrocytes leads to the same labeling pattern as shown in neurons in the figure.

Possible Homo sapiens genes, matched automatically to the figure's text: GAD1, PAG1
